Organism: Trichoderma harzianum T6776
Core enzymes: PKS-NRPS

Genes, in cluster order
- harH (THAR02_03282; KKP04592.1): transcription factor HarH
- harB (THAR02_03283; KKP04593.1): methyltransferase HarB
- harC (THAR02_03284; KKP04594.1): FAD-dependent monooxygenase HarC
- harD (THAR02_03285; KKP04595.1): cytochrome P450 monooxygenase HarD
- harE (THAR02_03286; KKP04596.1): trans-acting enoylreductase HarE
- harF (THAR02_03287; KKP04597.1): FAD-dependent monooxygenase HarF
- harG (THAR02_03288; KKP04598.1): cytochrome P450 monooxygenase HarG
- harA (THAR02_03289; KKP04599.1): polyketide synthase-nonribosomal peptide synthetase HarA
- harI (THAR02_03290; KKP04600.1): transcription factor HarI
- harJ (THAR02_03291; KKP04601.1): major facilitator superfamily transporter HarJ

References: PMID 32365298, doi:10.1021/jacs.0c03438

The cluster makes harzianopyridone (FunBGCs FBGC00578).